# NPAT (nuclear protein, coactivator of histone transcription)

Organism: Homo sapiens
Source: PhosphoSitePlus regulatory sites

Modified sites with a known effect (5):
- S775 phosphorylation: LPTIILSsPTKSPTK | domain NPAT_C | process: transcription, induced | note: multiple sites deletion mutant | PMID 10995387
- S779 phosphorylation: ILSSPTKsPTKNAEL | domain NPAT_C | process: transcription, induced | note: multiple sites deletion mutant | PMID 10995387
- S1100 phosphorylation: VSFPNLDsPNVSSTL | domain NPAT_C | process: transcription, induced | note: multiple sites deletion mutant | PMID 10995387
- T1270 phosphorylation: SDLPVPRtPGSGAGE | domain NPAT_C | process: transcription, induced | note: multiple sites deletion mutant | PMID 10995387
- T1350 phosphorylation: ISRTTSAtPLKDNTQ | domain NPAT_C | process: transcription, induced | note: multiple sites deletion mutant | PMID 10995387

Protein type: Cell cycle regulation; Transcription regulation
UniProt: Q14207
